Pathway figure: Current linear model of ethylene signaling pathway in Arabidopsis
Paper: Ethylene signaling pathway is not linear, however its lateral part is responsible for sensing and signaling of sulfur status in plants. Grzegorz Moniuszko. Plant Signal Behav. 2015 Nov;10(11):e1067742. PMC4883965, F1
Possible Homo sapiens genes, matched automatically to the figure's text: MECR, SLC31A1, HBS1L

Caption: Current linear model of ethylene signaling pathway in Arabidopsis. Ethylene is sensed by 5 members of ethylene receptors family: ETR1 (ethylene receptor 1), ETR2, ERS1 (ethylene response sensor 1), ERS2, EIN4 (ethylene insensitive 4). When ethylene is absent, the receptors activate CTR1 (constitutive triple response 1), which directly phosphorylate the EIN2 and therefore suppresses the ethylene signal transduction. In the presence of ethylene, CTR1 stays inactive and EIN2 activates the transcription factors EIN3, EIL1 (EIN3 like1) and EIL2 and therefore initiates transcriptional cascade in response to ethylene.
